Crosstalk between circRNAs and the PI3K/AKT signaling pathway in cancer progression
Crosstalk between circRNAs and the PI3K/AKT signaling pathway in cancer progression. Chen Xue, et al. Signal Transduct Target Ther. 2021;6:400. PMC8611092, F4

The specific mechanism of circRNAs and PI3K/AKT pathway in different cancers. a Circ-0072309 sponges miR-100 to inhibit the PI3K/AKT/mTOR pathway in kidney cancer. CircC3P1 inhibits kidney cancer progression via regulation of miR/PTEN pathways and the PI3K/AKT pathway. b Circ0001085 regulates prostate cancer progression through the PI3K/AKT pathway by sponging miR-196b-5p and miR-451a. c Overexpression of circ0002577 enhances the IGF1R/PI3K/AKT axis to increase the migration, invasion, and proliferation of endometrial cancer cells. d CircCSPP1 expression inhibits cervical cancer cell apoptosis and promotes cell proliferation and migration via the miR-361-5p/ITGB1/PI3K/AKT axis in cervical cancer. Image created with BioRender (https://biorender.com/)

Text mining of the figure suggests these Homo sapiens genes: PTEN, IGF1R, MTOR, ITGB1
